Myo-inositol degradation into acetyl-CoA in Bacillus cereus (strain ZK / E33L)

Class: Polyol metabolism

Sub-pathway: acetyl-CoA from myo-inositol
Step 2 of 7: Inosose dehydratase 1, gene iolE1 (BCE33L2255), UniProt Q63B72, EC 4.2.1.44
  scyllo-inosose = 3D-3,5/4-trihydroxycyclohexane-1,2-dione + H2O [RHEA:14065]
  Cofactors: glutathione, Co(2+), Mn(2+)
  Evidence for the pathway: by sequence model
Step 2 of 7: Inosose dehydratase 2, gene iolE2 (pE33L466_0303), UniProt Q4V1F4, EC 4.2.1.44
  scyllo-inosose = 3D-3,5/4-trihydroxycyclohexane-1,2-dione + H2O [RHEA:14065]
  Cofactors: glutathione, Co(2+), Mn(2+)
  Function: Catalyzes the dehydration of inosose (2-keto-myo-inositol, 2KMI or 2,4,6/3,5-pentahydroxycyclohexanone) to 3D-(3,5/4)-trihydroxycyclohexane-1,2-dione (D-2,3-diketo-4-deoxy-epi-inositol).
  Evidence for the pathway: by sequence model
Step 3 of 7: 3D-(3,5/4)-trihydroxycyclohexane-1,2-dione hydrolase 1, gene iolD1 (BCE33L2254), UniProt Q63B73, EC 3.7.1.22
  3D-3,5/4-trihydroxycyclohexane-1,2-dione + H2O = 5-deoxy-D-glucuronate + H(+) [RHEA:25836]
  Cofactors: Mg(2+), thiamine diphosphate
  Evidence for the pathway: by sequence model
Step 3 of 7: 3D-(3,5/4)-trihydroxycyclohexane-1,2-dione hydrolase 2, gene iolD2 (pE33L466_0302), UniProt Q4V1F5, EC 3.7.1.22
  3D-3,5/4-trihydroxycyclohexane-1,2-dione + H2O = 5-deoxy-D-glucuronate + H(+) [RHEA:25836]
  Cofactors: Mg(2+), thiamine diphosphate
  Function: Involved in the cleavage of the C1-C2 bond of 3D-(3,5/4)-trihydroxycyclohexane-1,2-dione (THcHDO) to yield 5-deoxy-glucuronate (5DG).
  Evidence for the pathway: by sequence model
Step 5 of 7: 5-dehydro-2-deoxygluconokinase 1, gene iolC1 (BCE33L2252), UniProt Q63B75, EC 2.7.1.92
  5-dehydro-2-deoxy-D-gluconate + ATP = 6-phospho-5-dehydro-2-deoxy-D-gluconate + ADP + H(+) [RHEA:13497]
  Evidence for the pathway: by sequence model
Step 5 of 7: 5-dehydro-2-deoxygluconokinase 2, gene iolC2 (pE33L466_0300), UniProt Q4V1F7, EC 2.7.1.92
  5-dehydro-2-deoxy-D-gluconate + ATP = 6-phospho-5-dehydro-2-deoxy-D-gluconate + ADP + H(+) [RHEA:13497]
  Function: Catalyzes the phosphorylation of 5-dehydro-2-deoxy-D-gluconate (2-deoxy-5-keto-D-gluconate or DKG) to 6-phospho-5-dehydro-2-deoxy-D-gluconate (DKGP).
  Evidence for the pathway: by sequence model
Step 7 of 7: Malonate-semialdehyde dehydrogenase 1, gene iolA1 (BCE33L2116), UniProt Q63BL0, EC 1.2.1.27
  3-oxopropanoate + NAD(+) + CoA + H2O => hydrogencarbonate + acetyl-CoA + NADH + H(+) [RHEA:76615]
  2-methyl-3-oxopropanoate + NAD(+) + CoA + H2O => propanoyl-CoA + hydrogencarbonate + NADH + H(+) [RHEA:20804]
  Function: Catalyzes the oxidation of malonate semialdehyde (MSA) and methylmalonate semialdehyde (MMSA) into acetyl-CoA and propanoyl-CoA, respectively. Is involved in a myo-inositol catabolic pathway. Bicarbonate, and not CO2, is the end-product of the enzymatic reaction.
  Evidence for the pathway: by sequence model
Step 7 of 7: Malonate-semialdehyde dehydrogenase 2, gene iolA2 (BCE33L2253), UniProt Q63B74, EC 1.2.1.27
  3-oxopropanoate + NAD(+) + CoA + H2O => hydrogencarbonate + acetyl-CoA + NADH + H(+) [RHEA:76615]
  2-methyl-3-oxopropanoate + NAD(+) + CoA + H2O => propanoyl-CoA + hydrogencarbonate + NADH + H(+) [RHEA:20804]
  Evidence for the pathway: by sequence model
Step 7 of 7: Malonate-semialdehyde dehydrogenase 3, gene iolA3 (pE33L466_0301), UniProt Q4V1F6, EC 1.2.1.27
  3-oxopropanoate + NAD(+) + CoA + H2O => hydrogencarbonate + acetyl-CoA + NADH + H(+) [RHEA:76615]
  2-methyl-3-oxopropanoate + NAD(+) + CoA + H2O => propanoyl-CoA + hydrogencarbonate + NADH + H(+) [RHEA:20804]
  Function: Catalyzes the oxidation of malonate semialdehyde (MSA) and methylmalonate semialdehyde (MMSA) into acetyl-CoA and propanoyl-CoA, respectively. Is involved in a myo-inositol catabolic pathway. Bicarbonate, and not CO2, is the end-product of the enzymatic reaction.
  Evidence for the pathway: by sequence model
